Biosynthesis of gilvusmycin in Streptomyces sp. NRRL B-1347

Organism: Streptomyces sp. NRRL B-1347 (NCBI taxon 1476877)
Biosynthetic class: other
Locus: NZ_JOJM01000053.1, positions 32187-60425
Annotation: completeness unknown, quality questionable.

Compounds
- gilvusmycin: C38H34N6O8, 702.2438 Da; SMILES COC1=C(O)C2=C(CCN2C(C)=O)C2=C1NC(=C2)C(=O)N1CCC2=C1C(O)=C(OC)C1=C2C=C(N1)C(=O)N1CC2CC22C1=CC(=O)C1=C2C(C)=CN1; bioactivity: cytotoxic; database ids npatlas:NPA01823

Genes, in cluster order
- IG74_RS0132870 (WP_030684641.1): arylamine N-acetyltransferase
- IG74_RS0132875 (WP_030684642.1): pentapeptide repeat-containing protein
- IG74_RS0132880 (WP_030684643.1): DUF4872 domain-containing protein
- IG74_RS0132885 (WP_030684644.1): B12-binding domain-containing radical SAM protein. predicted role: biosynthetic, additional; domains PF04055
- IG74_RS0132890 (WP_078869212.1): carbon-nitrogen hydrolase family protein. predicted role: biosynthetic, additional
- IG74_RS0132895 (WP_030684646.1): class I SAM-dependent methyltransferase. predicted role: biosynthetic, additional; EC 2.1.1.-
- IG74_RS0132900 (WP_030684647.1): coproporphyrinogen-III oxidase family protein. predicted role: biosynthetic, additional; domains PF04055
- IG74_RS0132905 (WP_030684648.1): ABC transporter ATP-binding protein. predicted role: transport
- IG74_RS0132910 (WP_234334526.1): ABC transporter permease. predicted role: transport
- IG74_RS0132915 (WP_030684650.1): carbon-nitrogen hydrolase family protein. predicted role: biosynthetic, additional
- mfnA (IG74_RS0132920, WP_030684651.1): tyrosine decarboxylase MfnA. predicted role: biosynthetic, additional; domains Aminotran_5, DegT_DnrJ_EryC1; EC 4.1.1.25
- IG74_RS0132925 (WP_030684655.1): carbon-nitrogen hydrolase family protein. predicted role: biosynthetic, additional
- IG74_RS0132930 (WP_030684657.1): carbon-nitrogen hydrolase family protein. predicted role: biosynthetic, additional
- IG74_RS0132935 (WP_234334527.1): AMP-binding protein. predicted role: biosynthetic, additional; domains AMP-binding
- IG74_RS0132940 (WP_030684660.1): flavin reductase. predicted role: biosynthetic, additional
- IG74_RS0132945 (WP_234334528.1): 4-hydroxyphenylacetate 3-hydroxylase N-terminal domain-containing protein
- IG74_RS0132950 (WP_030684662.1): hypothetical protein
- IG74_RS0132955 (WP_037826444.1): ferredoxin
- IG74_RS0132960 (WP_030684664.1): AMP-binding protein. predicted role: biosynthetic, additional; domains AMP-binding
- IG74_RS0132965 (WP_030684665.1): BtrH N-terminal domain-containing protein
- IG74_RS0132970 (WP_030684666.1): hypothetical protein
- IG74_RS0132975 (WP_030684667.1): class I SAM-dependent methyltransferase. predicted role: biosynthetic, additional; domain order oMT; EC 2.1.-.-
- IG74_RS0132980 (WP_078869217.1): molybdopterin-dependent oxidoreductase. predicted role: biosynthetic, additional
- IG74_RS0132985 (WP_078869214.1): BtrH N-terminal domain-containing protein
- IG74_RS0132990 (WP_030684670.1): TrpB-like pyridoxal phosphate-dependent enzyme. predicted role: biosynthetic, additional; domains PALP

References: PMID 29659660